A compound

Properties:
* Formula: C23H32O2
* Exact mass: 340.2402
* Mol weight: 340.50

The compound described above: Dimethisterone
KEGG compound C07628
Also called: Dimethisterone anhydrous

Cross-references:
* CAS: 79-64-1
* PubChem: 9830
* NIKKAJI: J3.848B
